TIAM1-EFNB1-EPHA2 complex

Organism: Homo sapiens

Subunits
Ephrin-B1 (EFNB1, UniProt P98172). Binds to the receptor tyrosine kinases EPHB1 and EPHA1. Binds to, and induce the collapse of, commissural axons/growth cones in vitro. May play a role in constraining the orientation of longitudinally projecting axons (By similarity).
Ephrin type-A receptor 2 (EPHA2, UniProt P29317), EC 2.7.10.1. Receptor for members of the ephrin-A family. Binds to ephrin-A1, -A3, -A4 and -A5. Plays an important role in angiogenesis and tumor neovascularization. The recruitement of VAV2, VAV3 and PI3-kinase p85 subunit by phosphorylated EPHA2 is critical for EFNA1-induced RAC1 GTPase activation and vascular endothelial cell migration and assembly. Induces apoptosis in a TP53/p53-independent, caspase-8-dependent manner
T-lymphoma invasion and metastasis-inducing protein 1 (TIAM1, UniProt Q13009). Modulates the activity of RHO-like proteins and connects extracellular signals to cytoskeletal activities. Acts as a GDP- dissociation stimulator protein that stimulates the GDP-GTP exchange activity of RHO-like GTPases and activates them. Activates RAC1, CDC42, and to a lesser extent RHOA